# compound 26 [PMID: 31710475]
Type: synthetic organic

Targets:
mitogen-activated protein kinase kinase kinase 5 [MAP3K5] (inhibitor, inhibition; pIC50 8.2; human; PMID 31710475)
mitogen-activated protein kinase kinase kinase 5 [MAP3K5] (inhibitor, inhibition; pIC50 6.8; human; PMID 31710475)